Data on one enzyme class from the literature (BRENDA)

Reaction and mechanism:
- D-glyceraldehyde-3-phosphate + H2O + oxidized ferredoxin = 3-phospho-D-glycerate + 2 H+ + reduced ferredoxin (electron transfer, mechanism and reduction potential); Pyrococcus furiosus [Hagedoorn 1999]
- D-glyceraldehyde-3-phosphate + H2O + oxidized ferredoxin = 3-phospho-D-glycerate + 2 H+ + reduced ferredoxin (this enzyme is thought to function in place of glyceraldehyde-3-phosphate dehydrogenase and possibly phosphoglycerate kinase in the novel Embden-Meyerhoff-type glycolytic pathway found in Pyrococcus furiosus. It is specific for glyceraldehyde-3-phosphate); Pyrococcus furiosus [Mukund 1995, van der Oost 1998]

Natural substrates and products:
- D-glyceraldehyde 3-phosphate + H2O + 2 oxidized ferredoxin -> 3-phospho-D-glycerate + 2 H+ + 2 reduced ferredoxin (the enzyme is involved in the modified Embden-Meyerhof pathway); Archaeoglobus fulgidus [Labes 2001]
- D-glyceraldehyde-3-phosphate + H2O + oxidized ferredoxin -> 3-phospho-D-glycerate + H+ + reduced ferredoxin; Pyrococcus furiosus, Methanococcus maripaludis, Methanococcus maripaludis MM901 [Roy 2001, Costa 2013]
- D-glyceraldehyde-3-phosphate + H2O + oxidized ferredoxin -> 3-phospho-D-glycerate + H+ + reduced ferredoxin (enzyme is a site for glycolytic regulation); Pyrococcus furiosus [van der Oost 1998]
- D-glyceraldehyde-3-phosphate + H2O + oxidized ferredoxin -> 3-phospho-D-glycerate + H+ + reduced ferredoxin (might have a glycolytic role and functions in place of glyceraldehyde-3-phosphate dehydrogenase and possibly phosphoglycerate kinase); Pyrococcus furiosus [Mukund 1995]
- D-glyceraldehyde-3-phosphate + H2O + oxidized ferredoxin => 3-phospho-D-glycerate + H+ + reduced ferredoxin; Pyrobaculum aerophilum [Solomons 2013]

Substrates and products:
- does not use glyceraldehyde, acetaldehyde or formaldehyde as substrates; Pyrobaculum aerophilum [Reher 2007]
- enzyme shows high specificity for glyceraldehyde-3-phosphate and does not use glyceraldehyde, acetaldehyde or formaldehyde; Pyrobaculum aerophilum, Pyrobaculum aerophilum DSM 7523 [Reher 2007]
- no activity with NAD(P)+ as electron acceptor; Pyrococcus furiosus [Roy 2001, Mukund 1995]
- no activity with formaldehyde, propionaldehyde, phenylacetaldehyde, butyraldehyde, crotonaldehyde, acetaldehyde, dihydroxyacetone phosphate, glyceraldehyde, benzaldehyde, glucose, glucose 6-phosphate, or glyoxylate; Pyrococcus furiosus [Roy 2001, Mukund 1995]
- substrate glyceraldehyde-3-phosphate degrades at 60°C by non-enzymatic elimination of the phosphate group to methylglyoxal with a half-life of 6.5 min. Methylglyoxal is not a substrate or inhibitor of GAPOR; Pyrococcus furiosus [Hagedoorn 2019]
- D-glyceraldehyde 3-phosphate + H2O + 2 oxidized benzyl viologen -> 3-phospho-D-glycerate + 2 H+ + 2 reduced benzyl viologen (D-glyceraldehyde 3-phosphate is the only substrate oxidized by GAPOR, and the kinetics of the enzyme are unaffected by the presence of L-glyceraldehyde 3-phosphate); Pyrococcus furiosus [Hagedoorn 2019]
- D-glyceraldehyde 3-phosphate + H2O + 2 oxidized ferredoxin -> 3-phospho-D-glycerate + 2 H+ + 2 reduced ferredoxin; Archaeoglobus fulgidus [Labes 2001]
- D-glyceraldehyde 3-phosphate + H2O + oxidized benzyl viologen -> 3-phospho-D-glycerate + H+ + reduced benzyl viologen; Pyrobaculum aerophilum, Pyrobaculum aerophilum DSM 7523, Archaeoglobus fulgidus [Reher 2007, Labes 2001]
- D-glyceraldehyde-3-phosphate + H2O + oxidized benzyl viologen -> 3-phospho-D-glycerate + H+ + reduced benzyl viologen (artificial electron acceptor); Pyrococcus furiosus [Roy 2001, Mukund 1995, van der Oost 1998]
- D-glyceraldehyde-3-phosphate + H2O + oxidized benzyl viologen -> 3-phospho-D-glycerate + H+ + reduced benzyl viologen (is highly specific for glyceraldehyde-3-phosphate); Pyrobaculum aerophilum [Reher 2007]
- D-glyceraldehyde-3-phosphate + H2O + oxidized benzyl viologen => 3-phospho-D-glycerate + H+ + reduced benzyl viologen (only GAPOR catalyzes D-glyceraldehyde-3-phosphate oxidation, catalysis under autotrophic conditions); Methanococcus maripaludis [Park 2007]
- D-glyceraldehyde-3-phosphate + H2O + oxidized ferredoxin -> 3-phospho-D-glycerate + H+ + reduced ferredoxin; Pyrococcus furiosus, Methanococcus maripaludis [Mukund 1995, Hagedoorn 1999, van der Oost 1998, Park 2007]
- D-glyceraldehyde-3-phosphate + H2O + oxidized methyl viologen -> 3-phospho-D-glycerate + reduced methyl viologen + H+; Pyrococcus furiosus [Sevcenco 2010]
- glyceraldehyde + H2O + oxidized ferredoxin -> glycerate + H+ + reduced ferredoxin; Caldicellulosiruptor bescii, Caldicellulosiruptor bescii DSM 6725 [Scott 2019]
- glyceraldehyde 3-phosphate + H2O + oxidized ferredoxin -> glycerate 3-phosphate + H+ + reduced ferredoxin; Caldicellulosiruptor bescii, Caldicellulosiruptor bescii DSM 6725 [Scott 2019]

Cofactors:
- GAPOR obtained from cells grown in medium containing tungsten and molybdenum or in medium without added tungsten and molybdenum do not display any activity; Methanococcus maripaludis [Park 2007]
- [4Fe-4S]-center large subunit GOR-L contains one iron-sulfur [4Fe-4S] cluster, small subunit GOR-S contains four [4Fe-4S] cluster; Caldicellulosiruptor bescii [Scott 2019]
- cubane; Pyrococcus furiosus [Hagedoorn 1999]
- Ferredoxin; Pyrococcus furiosus, Methanococcus maripaludis [Roy 2001, Mukund 1995, Hagedoorn 1999, Park 2007]
- Ferredoxin (dependent on); Pyrococcus furiosus [van der Oost 1998]
- molybdopterin (content of Mo-GAPOR expressed in Escherichia coli strain BL21(DE3) is estimated to be 0.35 g-atoms per mol of protein); Methanococcus maripaludis [Park 2007]
- tungsten-molybdopterin (structure); Pyrococcus furiosus [Roy 2001]
- tungsten-molybdopterin (tungstopterin center); Pyrococcus furiosus [Roy 2001, Mukund 1995]
- tungsto-bispterin cofactor; Pyrococcus furiosus [Sevcenco 2010]

Metals and ions:
- Fe2+; Methanococcus maripaludis [Park 2007]
- Fe2+ (1 [4Fe-4S]2+ cluster per enzyme molecule); Pyrococcus furiosus [Roy 2001, Hagedoorn 1999]
- Fe2+ (5-6 iron g-atoms per mol of enzyme); Pyrococcus furiosus [Roy 2001, Mukund 1995]
- Fe2+ (determination of the redox potential); Pyrococcus furiosus [Hagedoorn 1999]
- Fe2+ (enzyme contains iron-sulfur cluster); Pyrococcus furiosus [Mukund 1995, van der Oost 1998]
- Mg2+ (contains 1 molecule per enzyme); Pyrococcus furiosus [Roy 2001]
- Mo5+ (molybdenum can in be incorporated, Mo(V) signal is observed in electron paramagnetic resonance); Pyrococcus furiosus [Sevcenco 2010]
- S2- (Mo-GAPOR expressed in Escherichia coli strain BL21(DE3) is estimated to contain 6.1 g-atoms of acid-labile sulfide per mol of protein); Methanococcus maripaludis [Park 2007]
- Tungsten (0.85 tungsten g-atoms per mol of enzyme, part of a tungsten-molybdopterin cofactor); Pyrococcus furiosus [Mukund 1995]
- Tungsten (1 tungsten center per molecule of enzyme); Pyrococcus furiosus [Roy 2001, Hagedoorn 1999]
- Tungsten (determination of the redox potential); Pyrococcus furiosus [Hagedoorn 1999]
- Tungsten (single tungsten environment is afforded for the reaction); Pyrococcus furiosus [van der Oost 1998]
- Tungsten large subunit GOR-L contains a single tungstopterin site and one iron-sulfur [4Fe-4S] cluster; Caldicellulosiruptor bescii [Scott 2019]
- Zn2+ (contains 2 molecules per enzyme); Pyrococcus furiosus [Roy 2001]

Activators (+):
- enzyme is induced during glycolysis; Pyrococcus furiosus [van der Oost 1998]
- 2,3-bisphosphoglycerate (stimulates); Pyrococcus furiosus [Mukund 1995]
- 3-phosphoglycerate (stimulates); Pyrococcus furiosus [Mukund 1995]
- acetyl phosphate (stimulates); Pyrococcus furiosus [Mukund 1995]
- Ionic strength (particularly by polyanions); Pyrococcus furiosus [Mukund 1995]
- isopropyl-beta-D-thiogalactopyranoside (1 mM induces cultures at the exponential phase of growth); Methanococcus maripaludis [Park 2007]
- L-cysteine (reversibly activates GAPOR purified from M9/Mo+ cultures); Methanococcus maripaludis [Park 2007]
- maltose (stimulates about 4fold); Pyrobaculum aerophilum [Reher 2007]
- NaCl (enzyme shows partial substrate inhibition, inhibition is alleviated completely by a 1M NaCl resulting in increased enzyme activity at high substrate concentrations); Pyrococcus furiosus [Hagedoorn 2019]
- potassium chloride (3.5fold activation at 200 mM); Pyrococcus furiosus [Mukund 1995]
- potassium phosphate (3.5fold activation at 200 mM); Pyrococcus furiosus [Mukund 1995]
- Sodium arsenate (3.5fold activation at 200 mM); Pyrococcus furiosus [Mukund 1995]
- Sodium citrate (3.5fold activation at 200 mM); Pyrococcus furiosus [Mukund 1995]
- Sodium molybdate; Methanococcus maripaludis [Park 2007]
- Sodium sulfate (3.5fold activation at 200 mM); Pyrococcus furiosus [Mukund 1995]
- Tungsten (stimulates cell growth when added to the medium); Pyrococcus furiosus [Roy 2001]

Inhibitors (-):
- addition of 0.001 mM AMP, NADH, or NADPH has no effect on GAPOR activity; Methanococcus maripaludis [Park 2007]
- ATP (0.001-0.01 mM completely inhibits); Methanococcus maripaludis [Park 2007]
- bifunctional phosphoglycerate kinase/triose-phosphate isomerase is a strong inhibitor of GOR; Caldicellulosiruptor bescii [Scott 2019]
- crotonaldehyde (25% inhibition at 10 mM); Pyrococcus furiosus [Mukund 1995]
- D-glyceraldehyde 3-phosphate (partial substrate inhibition, inhibition is alleviated completely by a 1M NaCl resulting in increased enzyme activity at high substrate concentrations); Pyrococcus furiosus [Hagedoorn 2019]
- D-Glyceraldehyde-3-phosphate (recombinant GAPOR is posttranscriptionally regulated as it exhibits pronounced and irreversible substrate inhibition. Inhibition is independent of benzyl viologen); Methanococcus maripaludis [Park 2007]
- dihydroxyacetone phosphate 10 mM, 70% inhibition; Caldicellulosiruptor bescii [Scott 2019]
- Dithionite; Pyrococcus furiosus [Hagedoorn 1999]
- Dithionite (50% inhibition at 3 mM, pH 8.0; O2-scavenger; reversible by 70%); Pyrococcus furiosus [Mukund 1995]
- formaldehyde (25% inhibition at 10 mM); Pyrococcus furiosus [Mukund 1995]
- glyceraldehyde-3-phosphate (substrate inhibition above 0.5 mM); Pyrococcus furiosus [Mukund 1995]
- O2 (reversibly inactivates GAPOR purified from M9/Mo+ cultures. GAPOR activity of crude lysates is irreversibly inactivated); Methanococcus maripaludis [Park 2007]

KM:
- 0.006 mM for oxidized ferredoxin (pH 8.4, 70°C); Pyrococcus furiosus [Mukund 1995]
- 0.028 mM for D-Glyceraldehyde-3-phosphate (with ferredoxin as electron acceptor, pH 8.4, 70°C); Pyrococcus furiosus [Roy 2001, Mukund 1995]
- 0.043 mM for D-glyceraldehyde 3-phosphate (pH 7.8, 50°C); Pyrobaculum aerophilum [Reher 2007]
- 0.043 mM for D-Glyceraldehyde-3-phosphate; Pyrobaculum aerophilum [Reher 2007]
- 0.043 mM for D-Glyceraldehyde-3-phosphate (with benzyl viologen as electron acceptor, pH 8.4, 70°C); Pyrococcus furiosus [Mukund 1995]
- 0.28 mM for D-glyceraldehyde 3-phosphate (cosubstrate: benzyl viologen, 50°C, pH not specified in the publication); Archaeoglobus fulgidus [Labes 2001]
- 1 mM for benzyl viologen; Pyrobaculum aerophilum [Reher 2007]
- 1 mM for Oxidized benzyl viologen (pH 7.8, 50°C); Pyrobaculum aerophilum [Reher 2007]

Specific activity:
- strictly anaerobic assay conditions; Pyrococcus furiosus [Roy 2001]
- 0.07 µmol/min/mg (substrate: D-glyceraldehyde 3-phosphate (cosubstrate: benzyl viologen), 50°C, pH not specified in the publication, enzyme from starch-grown cells); Archaeoglobus fulgidus [Labes 2001]
- 0.15 µmol/min/mg (cell free extract, at 50°C); Pyrobaculum aerophilum [Reher 2007]
- 0.375 µmol/min/mg (at 50°C); Pyrobaculum aerophilum [Reher 2007]
- 1.8 µmol/min/mg (maximum specific activity of protein for Mo-GAPOR expressed in Escherichia coli strain BL21(DE3)); Methanococcus maripaludis [Park 2007]
- 120 µmol/min/mg (Mo-GAPOR purified from Escherichia coli strain Rosetta-gami 2(DE3)); Methanococcus maripaludis [Park 2007]
- 140 µmol/min/mg (purified enzyme); Pyrococcus furiosus [Mukund 1995]
- 17 µmol/min/mg (113fold purified, at 50°C, with a yield of 0.2%); Pyrobaculum aerophilum [Reher 2007]
- 17 µmol/min/mg (pH 7.8, 50°C); Pyrobaculum aerophilum [Reher 2007]
- 25 µmol/min/mg (purified enzyme); Pyrococcus furiosus [Roy 2001, van der Oost 1998]
- 30 µmol/min/mg (purified enzyme); Pyrococcus furiosus [Hagedoorn 1999]

Function:
- metabolism (extracts of maltose/yeast extract/nitrate-grown cells contain all enzyme activities of a modified Embden-Meyerhof pathway, including ATP-dependent glucokinase, phosphoglucose isomerase, ATP-dependent 6-phosphofructokinase, fructose-1,6-phosphate aldolase, triose-phosphate isomerase, glyceraldehyde-3-phosphate ferredoxin oxidoreductase, phosphoglycerate mutase, enolase and pyruvate kinase); Pyrobaculum aerophilum [Reher 2007]
- physiological function (either of the two enzymes, ferredoxin-dependent glyceraldehyde-3-phosphate ferredoxin oxidoreductase (GAPOR) or NADP+-dependent non-phosphorylating glyceraldehyde-3-phosphate dehydrogenase (GAPN), involved in the modified Embden-Meyerhof glycolytic pathway can be deleted individually without impacting viability, albeit with differences in native fermentation product profiles. Pyrococcus furiosus is viable in the gluconeogenic direction (growth on pyruvate or peptides plus elemental sulfur) in a DAPOR/GAPN double deletion strain.); Pyrococcus furiosus [Straub 2020]
- physiological function (the enzyme is involved in the modified Embden-Meyerhof pathway); Archaeoglobus fulgidus [Labes 2001]
- physiological function deletion of either subunit results in a distinct growth phenotype on both C5 and C6 sugars, with an increased lag phase, but higher cell densities. GOR functions in parallel with the conventional glyceraldehyde-3-phosphate dehydrogenase; Caldicellulosiruptor bescii [Scott 2019]

Localisation:
- cytosol; Pyrococcus furiosus [Mukund 1995]

Source tissue:
- culture condition:starch-grown cell (specific activity is 10fold higher in starch-grown cells than in lactate-grown cells); Archaeoglobus fulgidus [Labes 2001]

Subunits:
- x * 74089, tandem mass spectrometry; Pyrococcus furiosus [Sevcenco 2010]
- dimer 1 * 60000, large subunit, 1 * 15000, small subunit, and tetramer of homodimers,; Caldicellulosiruptor bescii [Scott 2019]
- monomer (1 * 63000, SDS-PAGE); Pyrococcus furiosus [Mukund 1995]
- monomer (1 * 64000, SDS-PAGE); Pyrococcus furiosus [van der Oost 1998]
- monomer (1 * 65000, SDS-PAGE); Pyrobaculum aerophilum [Reher 2007]
- monomer (1 * 66000, SDS-PAGE); Pyrobaculum aerophilum [Reher 2007]
- monomer (1 * 73000, SDS-PAGE); Pyrococcus furiosus [Roy 2001]
- monomer (gel filtration); Methanococcus maripaludis [Park 2007]
- octamer tetramer of homodimers, 4 * 60000, large subunit, 4 * 15000, small subunit, and dimer; Caldicellulosiruptor bescii [Scott 2019]

Molecular weight:
- 315000 gel filtration; Caldicellulosiruptor bescii [Scott 2019]
- 56000 Da (gel filtration); Pyrococcus furiosus [van der Oost 1998]
- 60000 Da (gel filtration); Pyrococcus furiosus, Pyrobaculum aerophilum [Mukund 1995, Reher 2007]
- 63000 Da (1 * 63000, SDS-PAGE); Pyrococcus furiosus [Mukund 1995]
- 64000 Da (1 * 64000, SDS-PAGE); Pyrococcus furiosus [van der Oost 1998]
- 65000 Da (1 * 65000, SDS-PAGE); Pyrobaculum aerophilum [Reher 2007]
- 66000 Da (1 * 66000, SDS-PAGE); Pyrobaculum aerophilum [Reher 2007]
- 70000 Da (PAE1029, represents the GAPOR encoding gene gapor, sequence analysis); Pyrobaculum aerophilum [Reher 2007]
- 70000 Da (gel filtration); Methanococcus maripaludis [Park 2007]
- 73000 Da (gel filtration); Pyrococcus furiosus [Roy 2001]
- 73000 gel filtration; Caldicellulosiruptor bescii [Scott 2019]
- 74000 Da (sequence determination); Pyrococcus furiosus [van der Oost 1998]
- 74089 Da (tandem mass spectrometry); Pyrococcus furiosus [Sevcenco 2010]

pH optimum:
- 8 (assay at); Pyrococcus furiosus [van der Oost 1998]
- 8.1; Pyrobaculum aerophilum [Reher 2007]
- 8.4 (assay at); Pyrococcus furiosus [Roy 2001, Mukund 1995]
- 9 (at pH 9, the substrate is a divalent anion); Pyrococcus furiosus [Hagedoorn 2019]

pH range:
- 7.7 (60% of maximum activity); Pyrobaculum aerophilum [Reher 2007]
- 8.3 (60% of maximum activity); Pyrobaculum aerophilum [Reher 2007]

Temperature optimum:
- 50 °C (assay at); Pyrococcus furiosus, Archaeoglobus fulgidus [van der Oost 1998, Labes 2001]
- 60 °C (assay at); Pyrococcus furiosus [Sevcenco 2010]
- 70 °C (assay at); Pyrococcus furiosus [Roy 2001, Mukund 1995]

pH stability:
- 7.7-8.3 (60% activity at pH 7.7 and 8.3); Pyrobaculum aerophilum [Reher 2007]

Thermal stability:
- 100 °C (2 h, 70% residual activity); Pyrobaculum aerophilum [Reher 2007]
- 100 °C (retains 70% of its activity upon incubation for 2 h (half-life, 500 min)); Pyrobaculum aerophilum [Reher 2007]
- 80 °C (t1/2: 15 min); Pyrococcus furiosus [Roy 2001]

Storage:
- -20°C, Tris-HCl buffer, pH 9, several weeks; Pyrobaculum aerophilum [Reher 2007]
- 23°C, under argon, 12 h, no loss of activity in cell extract; Pyrococcus furiosus [Mukund 1995]

Oxidation stability:
- aerobic conditions: loss of about 50% activity in cell extract after 12 h at 23°C; Pyrococcus furiosus [Mukund 1995]
- O2-sensitive, t1/2 at 23°C: 6 h; Pyrococcus furiosus [Roy 2001]
- sensitive against O2; Pyrococcus furiosus [Mukund 1995]

Cloning:
- DNA sequence determination and analysis; Pyrococcus furiosus [van der Oost 1998]
- pET46-Ek/LIC-GAPOR vector expressed in Escherichia coli strains BL21(DE3) or Rosetta-gami 2(DE3); Methanococcus maripaludis [Park 2007]

Purification:
- 30fold, under strictly anaerobic conditions; Pyrococcus furiosus [Mukund 1995]
- 35fold, about 95% purity; Pyrococcus furiosus [van der Oost 1998]
- by gel filtration, 113fold, to homogeneity; Pyrobaculum aerophilum [Reher 2007]
- to homogeneity; Pyrococcus furiosus [Roy 2001]
- to more than 75% homogeneity, by gel filtration; Methanococcus maripaludis [Park 2007]

Application:
- degradation (Pyrobaculum aerophilum contains a modified Embden-Meyerhof pathway, in which GAPOR replaces the GAPDH/phosphoglycerate kinase couple of the conventional EmbdenMeyerhof pathway); Pyrobaculum aerophilum [Reher 2007]
- degradation (the major physiological role of GAPOR in Methanococcus maripaludis most likely involves only nonoptimal growth conditions); Methanococcus maripaludis [Park 2007]

KM (mM):
- 0.0389 oxidized ferredoxin pH 8.0, 70°C; Caldicellulosiruptor bescii [Scott 2019]

Specific activity (µmol/min/mg):
- 48.3 substrate glyceraldehyde 3-phosphate, pH 8.0, 70°C; Caldicellulosiruptor bescii [Scott 2019]

kcat (1/s):
- 5.57 oxidized ferredoxin pH 8.0, 70°C; Caldicellulosiruptor bescii [Scott 2019]

kcat/KM (1/mM/s):
- 47 glyceraldehyde 3-phosphate pH 8, 70°C; Caldicellulosiruptor bescii [Scott 2019]

Enzyme: EC 1.2.7.6: glyceraldehyde-3-phosphate dehydrogenase (ferredoxin).
Synonyms: aldehyde ferredoxin oxidoreductase, dehydrogenase, glyceraldehyde phosphate (ferredoxin), G3P:ferredoxin oxidoreductase, GAP:FdOR, GAPOR, glyceraldehyde 3-phosphate ferredoxin oxidoreductase, glyceraldehyde 3-phosphate oxidoreductase, glyceraldehyde phosphate dehydrogenase (ferredoxin), glyceraldehyde-3-phosphate Fd oxidoreductase, glyceraldehyde-3-phosphate ferredoxin oxidoreductase, glyceraldehyde-3-phosphate ferredoxin reductase, glyceraldehyde-3-phosphate:Fd-OR, glyceraldehyde-3-phosphate:ferredoxin oxidoreductase, PAE1029, PF0464
BRENDA pathways: Entner Doudoroff pathway; glycolysis
KEGG pathways: Glycolysis / Gluconeogenesis; Microbial metabolism in diverse environments
MetaCyc pathways: gluconeogenesis II (Methanobacterium thermoautotrophicum); glycolysis V (Pyrococcus)
Protein:
- no activity in Aeropyrum pernix, Archaeoglobus fulgidus, Archaeoglobus fulgidus 7324, Pyrobaculum aerophilum, Methanococcus maripaludis, Methanococcus maripaludis MM901 [Reher 2007, Labes 2001, Solomons 2013, Costa 2013]
- hyperthermophilic archaeon; strain DSM 3638; Pyrococcus furiosus [Roy 2001, Mukund 1995, Hagedoorn 1999]
- A4FXX8; Methanococcus maripaludis [Park 2007]
- B9MQI2 (and B9MQI1 B9MQI2 i.e. large subunit GOR-L, B9MQI1 i.e. 4Fe-4S ferredoxin iron-sulfur binding domain protein, GOR-S); Caldicellulosiruptor bescii, Caldicellulosiruptor bescii DSM 6725 [Scott 2019]
- gor (Q8U3K2); Pyrococcus furiosus [Sevcenco 2010, Straub 2020, Hagedoorn 2019]
- gor (Q8U3K2) (gor (Q8U3K2): hyperthermophilic archaeon); Pyrococcus furiosus [van der Oost 1998]
- PAE1029 (Q8ZXY6); Pyrobaculum aerophilum, Pyrobaculum aerophilum DSM 7523 [Reher 2007]
Names used:
- aldehyde ferredoxin oxidoreductase; Pyrobaculum aerophilum [Reher 2007]
- Athe_0820 gene name, 4Fe-4S ferredoxin iron-sulfur binding domain; Caldicellulosiruptor bescii [Scott 2019]
- Athe_0821; Caldicellulosiruptor bescii [Scott 2019]
- G3P:ferredoxin oxidoreductase; Methanococcus maripaludis [Costa 2013]
- GAP:FdOR; Archaeoglobus fulgidus [Labes 2001]
- GAPOR; Pyrobaculum aerophilum, Methanococcus maripaludis, Pyrococcus furiosus [Reher 2007, Park 2007, Solomons 2013, Costa 2013, Sevcenco 2010, Straub 2020]
- glyceraldehyde 3-phosphate ferredoxin oxidoreductase; Pyrobaculum aerophilum [Solomons 2013]
- glyceraldehyde 3-phosphate oxidoreductase; Pyrococcus furiosus, Caldicellulosiruptor bescii [Hagedoorn 1999, Scott 2019]
- glyceraldehyde-3-phosphate ferredoxin oxidoreductase; Pyrococcus furiosus, Pyrobaculum aerophilum, Methanococcus maripaludis [Roy 2001, Mukund 1995, van der Oost 1998, Reher 2007, Park 2007]
- glyceraldehyde-3-phosphate:Fd-OR; Archaeoglobus fulgidus [Labes 2001]
- glyceraldehyde-3-phosphate:ferredoxin oxidoreductase; Archaeoglobus fulgidus, Methanococcus maripaludis [Labes 2001, Costa 2013]
- Gor; Pyrococcus furiosus, Caldicellulosiruptor bescii [Straub 2020, Scott 2019, Hagedoorn 2019]
- PAE1029; Pyrobaculum aerophilum [Reher 2007]
- PF0464; Pyrococcus furiosus [Sevcenco 2010]

References:
[Roy 2001] Roy, R.; Menon, A.L.; Adams, M.W.W. Aldehyde oxidoreductases from Pyrococcus furiosus (2001), Methods Enzymol., 331, 132-144.
[Mukund 1995] Mukund, S.; Adams, M.W. Glyceraldehyde-3-phosphate ferredoxin oxidoreductase, a novel tungsten-containing enzyme with a potential glycolytic role in the hyperthermophilic archaeon Pyrococcus furiosus (1995), J. Biol. Chem., 270, 8389-8392.
[Hagedoorn 1999] Hagedoorn, P.L.; Freije, J.R.; Hagen, W.R. Pyrococcus furiosus glyceraldehyde 3-phosphate oxidoreductase has comparable W6+/5+ and W5+/4+ reduction potentials and unusual [4Fe-4S] EPR properties (1999), FEBS Lett., 462, 66-70.
[van der Oost 1998] van der Oost, J.; Schut, G.; Kengen, S.W.; Hagen, W.R.; Thomm, M.; de Vos, W.M. The ferredoxin-dependent conversion of glyceraldehyde-3-phosphate in the hyperthermophilic archaeon Pyrococcus furiosus represents a novel site of glycolytic regulation (1998), J. Biol. Chem., 273, 28149-28154.
[Reher 2007] Reher, M.; Gebhard, S.; Schoenheit, P. Glyceraldehyde-3-phosphate ferredoxin oxidoreductase (GAPOR) and nonphosphorylating glyceraldehyde-3-phosphate dehydrogenase (GAPN), key enzymes of the respective modified Embden-Meyerhof pathways in the hyperthermophilic crenarchaeota Pyrobaculum aerophi and Aeropyrum pernix (2007), FEMS Microbiol. Lett., 273, 196-205.
[Park 2007] Park, M.O.; Mizutani, T.; Jones, P.R. Glyceraldehyde-3-phosphate ferredoxin oxidoreductase from Methanococcus maripaludis (2007), J. Bacteriol., 189, 7281-7289.
[Labes 2001] Labes, A.; Schoenheit, P. Sugar utilization in the hyperthermophilic, sulfate-reducing archaeon Archaeoglobus fulgidus strain 7324: starch degradation to acetate and CO2 via a modified Embden-Meyerhof pathway and acetyl-CoA synthetase (ADP-forming) (2001), Arch. Microbiol., 176, 329-338.
[Solomons 2013] Solomons, J.T.; Johnsen, U.; Schönheit, P.; Davies, C. 3-Phosphoglycerate is an allosteric activator of pyruvate kinase from the hyperthermophilic archaeon Pyrobaculum aerophilum (2013), Biochemistry, 52, 5865-5875.
[Costa 2013] Costa, K.C.; Lie, T.J.; Jacobs, M.A.; Leigh, J.A. H2-independent growth of the hydrogenotrophic methanogen Methanococcus maripaludis (2013), mBio, 4, e00062-13.
[Sevcenco 2010] Sevcenco, A.; Bevers, L.; Pinkse, M.; Krijger, G.; Wolterbeek, H.; Verhaert, P.; Hagen, W.; Hagedoorn, P. Molybdenum incorporation in tungsten aldehyde oxidoreductase enzymes from Pyrococcus furiosus (2010), J. Bacteriol., 192, 4143-4152 .
[Straub 2020] Straub, C.T.; Schut, G.; Otten, J.K.; Keller, L.M.; Adams, M.W.W.; Kelly, R.M. Modification of the glycolytic pathway in Pyrococcus furiosus and the implications for metabolic engineering (2020), Extremophiles, 24, 511-518 .
[Scott 2019] Scott, I.M.; Rubinstein, G.M.; Poole, F.L.; Lipscomb, G.L.; Schut, G.J.; Williams-Rhaesa, A.M.; Stevenson, D.M.; Amador-Noguez, D.; Kelly, R.M.; Adams, M.W.W. The thermophilic biomass-degrading bacterium Caldicellulosiruptor bescii utilizes two enzymes to oxidize glyceraldehyde 3-phosphate during glycolysis (2019), J. Biol. Chem., 294, 9995-10005 .
[Hagedoorn 2019] Hagedoorn, P.L. Steady-state kinetics of the tungsten containing aldehyde ferredoxin oxidoreductases from the hyperthermophilic archaeon Pyrococcus furiosus (2019), J. Biotechnol., 306, 142-148 .